Pathway: peptidoglycan biosynthesis
Organism: Corynebacterium glutamicum (strain R)

Class: Cell wall biogenesis

Member: D-alanine--D-alanine ligase, gene ddl (cgR_1395), UniProt A4QDT4, EC 6.3.2.4
  2 D-alanine + ATP = D-alanyl-D-alanine + ADP + phosphate + H(+) [RHEA:11224]
  Cofactors: Mg(2+), Mn(2+)
  Location: Cytoplasm
  Function: Cell wall formation.
  Evidence for the pathway: by sequence model
Member: Phospho-N-acetylmuramoyl-pentapeptide-transferase, gene mraY (cgR_2043), UniProt A4QFM6, EC 2.7.8.13
  UDP-N-acetyl-alpha-D-muramoyl-L-alanyl-gamma-D-glutamyl-meso-2,6-diaminopimeloyl-D-alanyl-D-alanine + di-trans,octa-cis-undecaprenyl phosphate = di-trans,octa-cis-undecaprenyl diphospho-N-acetyl-alpha-D-muramoyl-L-alanyl-D-glutamyl-meso-2,6-diaminopimeloyl-D-alanyl-D-alanine + UMP [RHEA:28386]
  Cofactors: Mg(2+)
  Location: Cell membrane; Multi-pass membrane protein
  Function: Catalyzes the initial step of the lipid cycle reactions in the biosynthesis of the cell wall peptidoglycan: transfers peptidoglycan precursor phospho-MurNAc-pentapeptide from UDP-MurNAc-pentapeptide onto the lipid carrier undecaprenyl phosphate, yielding undecaprenyl-pyrophosphoryl-MurNAc-pentapeptide, known as lipid I.
  Evidence for the pathway: by sequence model
Member: UDP-N-acetylenolpyruvoylglucosamine reductase, gene murB (cgR_0470), UniProt A4QB37, EC 1.3.1.98
  UDP-N-acetyl-alpha-D-muramate + NADP(+) = UDP-N-acetyl-3-O-(1-carboxyvinyl)-alpha-D-glucosamine + NADPH + H(+) [RHEA:12248]
  Cofactors: FAD
  Location: Cytoplasm
  Evidence for the pathway: by sequence model
Member: UDP-N-acetylmuramate--L-alanine ligase, gene murC (cgR_2039), UniProt A4QFM2, EC 6.3.2.8
  UDP-N-acetyl-alpha-D-muramate + L-alanine + ATP = UDP-N-acetyl-alpha-D-muramoyl-L-alanine + ADP + phosphate + H(+) [RHEA:23372]
  Location: Cytoplasm
  Function: Cell wall formation.
  Evidence for the pathway: by sequence model
Member: UDP-N-acetylglucosamine--N-acetylmuramyl-(pentapeptide) pyrophosphoryl-undecaprenol N-acetylglucosamine transferase, gene murG (cgR_2040), UniProt A4QFM3, EC 2.4.1.227
  di-trans,octa-cis-undecaprenyl diphospho-N-acetyl-alpha-D-muramoyl-L-alanyl-D-glutamyl-meso-2,6-diaminopimeloyl-D-alanyl-D-alanine + UDP-N-acetyl-alpha-D-glucosamine = di-trans,octa-cis-undecaprenyl diphospho-[N-acetyl-alpha-D-glucosaminyl-(1->4)]-N-acetyl-alpha-D-muramoyl-L-alanyl-D-glutamyl-meso-2,6-diaminopimeloyl-D-alanyl-D-alanine + UDP + H(+) [RHEA:31227]
  Location: Cell membrane; Peripheral membrane protein; Cytoplasmic side
  Evidence for the pathway: by sequence model
